Organism: Clostridium bartlettii DSM 16795
Source: RegPrecise 3
Regulator type: Transcription factor
Regulation mode: repressor (activator)
Size: 20 genes in 11 operons
Method: comparative genomics reconstruction; positions are relative to the first gene's start codon

Regulated operons:
Operon brnQ
  Site: GGAAAAAGGTTTATAT at -75 (score 4.1)
  brnQ (CLOBAR_01893): Branched-chain amino acid transport system carrier protein
Operon ptsH
  Site: AAAATAAAATTTTTAT at -39 (score 3.8)
  ptsH (CLOBAR_02362): Phosphocarrier protein of PTS system
Operon cggR
  Sites: GAGAAAACATATTGAA at -51 (score 4); AAAATAAAAATATCTT at -16 (score 4)
  cggR (CLOBAR_00380): Central glycolytic genes regulator
Operon ung
  Site: TTTAAATAATTTTCTT at -71 (score 3.9)
  ung (CLOBAR_02757): Uracil-DNA glycosylase, family 1
Operon rlmH
  Site: AAAAAAAGGTTATCTA at 69 (score 4.6)
  rlmH (CLOBAR_00039): LSU m3Psi1915 methyltransferase RlmH
Operon spoIIAA-spoIIAB-sigF
  Site: GATAAAATGTTATTTA at 2 (score 3.8)
  spoIIAA (CLOBAR_01234): anti-sigma F factor antagonist (spoIIAA-2); anti sigma b factor antagonist RsbV
  spoIIAB (CLOBAR_01233): Anti-sigma F factor (EC 2.7.11.1)
  sigF (CLOBAR_01232): RNA polymerase sporulation specific sigma factor SigF
Operon tagK-tagT-gatY
  Sites: TGAAAATGGTTTTCTA at -79 (score 4.2); TTGAAAAGATTTTCAT at -60 (score 4.7)
  tagK (CLOBAR_02382): 1-phosphofructokinase (EC 2.7.1.56)
  tagT (CLOBAR_02383): PTS system, fructose-specific IIBC component (EC 2.7.1.69)
  gatY (CLOBAR_02384): Tagatose 1,6-diphosphate aldolase (EC 4.1.2.40)
Operon pgi
  Sites: AGGAAAAATATATCAT at -208 (score 4.4); GTGATATCGTTTTCAA at -172 (score 4.2)
  pgi (CLOBAR_00319): Glucose-6-phosphate isomerase (EC 5.3.1.9)
Operon spo0A
  Site: AGTAAATTGTATTCAT at -130 (score 3.9)
  spo0A (CLOBAR_02247): Stage 0 sporulation two-component response regulator (Spo0A)
Operon rnfC-rnfD-rnfG-rnfE-rnfA-rnfB
  Site: GATAAATAATTAACAA at -100 (score 3.7)
  rnfC (CLOBAR_01505): Electron transport complex protein RnfC
  rnfD (CLOBAR_01504): Electron transport complex protein RnfD
  rnfG (CLOBAR_01503): Electron transport complex protein RnfG
  rnfE (CLOBAR_01502): Electron transport complex protein RnfE
  rnfA (CLOBAR_01501): Electron transport complex protein RnfA
  rnfB (CLOBAR_01500): Electron transport complex protein RnfB
Operon licB
  Site: AGGAAAAGGGTTGCAT at -114 (score 4.4)
  licB (CLOBAR_00645): PTS system, cellobiose-specific IIB component (EC 2.7.1.69)

Regulon: CcpA regulon
Biological process: Carbon catabolism; Carbohydrate metabolism
Effector: HPr, phosphocarrier protein
Regulator family: LacI
Regulator locus tag: CLOBAR_00799
Regulog: CcpA - Clostridia-2
